Regulon: XylR regulon
Species: Bacteroides eggerthii DSM 20697
Database: RegPrecise 3
Biological process: Xylose utilization
Effector: Xylose
Regulator family: NrtR
Regulator locus tag: BACEGG_02642
Regulog: XylR - Bacteroidaceae
Regulator type: Transcription factor
Regulation mode: repressor
Size: 6 genes in 2 operons
Method: comparative genomics reconstruction; positions are relative to the first gene's start codon

Regulated operons:
Operon tkt-rpi
  Site: CTTATTGTAATCAAAACAAGAAG at -166 (score 5.6)
  tkt (BACEGG_01528): Transketolase (EC 2.2.1.1)
  rpi (BACEGG_01527): Ribose 5-phosphate isomerase B (EC 5.3.1.6)
Operon xylR-xylB-xylA-xylE
  Sites: GTTATTGTGCCTATTACAATTAC at -208 (score 5.1); CATATTGTATTTTGTACGATAAC at -161 (score 6.1); GATATTGTAAAAGATATGATATG at -128 (score 5.4)
  xylR (BACEGG_02642): Predicted regulator of xylose utilization, NrtR family
  xylB (BACEGG_02643): Xylulose kinase (EC 2.7.1.17)
  xylA (BACEGG_02644): Xylose isomerase (EC 5.3.1.5)
  xylE (BACEGG_02645): D-xylose proton-symporter XylE
